Pathway: UDP-N-acetyl-alpha-D-glucosamine biosynthesis
Organism: Shewanella woodyi (strain ATCC 51908 / MS32)

Class: Nucleotide-sugar biosynthesis

Sub-pathway: N-acetyl-alpha-D-glucosamine 1-phosphate from alpha-D-glucosamine 6-phosphate (route II)
Step 2 of 2: Bifunctional protein GlmU, gene glmU (Swoo_4895), UniProt B1KQ31, EC 2.7.7.23, 2.3.1.157
  alpha-D-glucosamine 1-phosphate + acetyl-CoA = N-acetyl-alpha-D-glucosamine 1-phosphate + CoA + H(+) [RHEA:13725]
  N-acetyl-alpha-D-glucosamine 1-phosphate + UTP + H(+) = UDP-N-acetyl-alpha-D-glucosamine + diphosphate [RHEA:13509]
  Cofactors: Mg(2+)
  Location: Cytoplasm
  Evidence for the pathway: by sequence model

Sub-pathway: UDP-N-acetyl-alpha-D-glucosamine from N-acetyl-alpha-D-glucosamine 1-phosphate
Step 1 of 1: Bifunctional protein GlmU, gene glmU (Swoo_4895), UniProt B1KQ31, EC 2.7.7.23, 2.3.1.157
  alpha-D-glucosamine 1-phosphate + acetyl-CoA = N-acetyl-alpha-D-glucosamine 1-phosphate + CoA + H(+) [RHEA:13725]
  N-acetyl-alpha-D-glucosamine 1-phosphate + UTP + H(+) = UDP-N-acetyl-alpha-D-glucosamine + diphosphate [RHEA:13509]
  Cofactors: Mg(2+)
  Location: Cytoplasm
  Evidence for the pathway: by sequence model
